Compound: 2,3-Dihydrogossypetin
KEGG compound C03052

[Properties]
  Formula: C15H12O8
  Exact mass: 320.0532
  Mol weight: 320.25

[Reactions]
  Taxifolin + Oxygen + NADH + H+ <=> 2,3-Dihydrogossypetin + NAD+ + H2O (R03637, EC 1.14.13.19)
  Taxifolin + Oxygen + NADPH + H+ <=> 2,3-Dihydrogossypetin + NADP+ + H2O (R03638, EC 1.14.13.19)

[Classification]
  Lipids > PK  Polyketides > PK12 Flavonoids > PK1214 Flavanones

[Cross-references]
  PubChem: 5955
  ChEBI: 16965
  NIKKAJI: J2.740.498G
